Organism: Homo sapiens

Regulation collected from pathway and interaction resources:
- AR (Androgen receptor) regulates transcription of [this gene product] [HTRIdb; PMID 20610535]
- FOXP3 (Forkhead box protein P3) regulates transcription of [this gene product] [HTRIdb; PMID 20554955]

Intercellular roles and location: cell surface, intracellular, plasma membrane, plasma membrane transmembrane, transmembrane, transmembrane predicted

Target: C11orf24
Identifier: Q96F05
Protein name: Uncharacterized protein C11orf24